DUMP biosynthesis in Coxiella burnetii (strain RSA 493 / Nine Mile phase I)

Class: Pyrimidine metabolism

Sub-pathway: dUMP from dCTP (dUTP route)
Step 1 of 2: dCTP deaminase, gene dcd (CBU_1688), UniProt Q83B31, EC 3.5.4.13
  dCTP + H2O + H(+) = dUTP + NH4(+) [RHEA:22680]
  Function: Catalyzes the deamination of dCTP to dUTP.
  Evidence for the pathway: by sequence model
Step 2 of 2: Deoxyuridine 5'-triphosphate nucleotidohydrolase, gene dut (CBU_0293), UniProt Q45920, EC 3.6.1.23
  dUTP + H2O = dUMP + diphosphate + H(+) [RHEA:10248]
  Cofactors: Mg(2+)
  Evidence for the pathway: by sequence model
